Pathway figure: Schematic illustrates the signaling pathways activated by bacteria, contributing to gastric cancer progression
Paper: A Narrative Review on Unravelling Bacterial‐Mediated Carcinogenesis and Possible Alternative Treatment Strategies. Md Sohel, et al. Biomed Res Int. 2026;2026(NA). PMC13054683, F8
Candidate Homo sapiens genes, from OCR of the figure and alias matching: HGF, EGFR, PTEN, APC, RELA, TSC2, TSC1, BAD, CDH1, CCND1

Caption: The schematic illustrates the signaling pathways activated by bacteria, contributing to gastric cancer progression. Key pathways include MAPK, PI3K/AKT/mTOR, WNT/β‐catenin, and NF‐κB, each mediating cell proliferation, survival, EMT, invasion, and metastasis. Receptor tyrosine kinases (RTKs) and Toll‐like receptors (TLRs) initiate these cascades, influencing tumor microenvironment and immune modulation
